Text mining of the figure suggests these Homo sapiens genes: EMC1, ACE2, TSC2, TSC1, PDK1, RHEB, MTOR, EIF4B, TLR2, TLR4, MYD88, TLR3, TLR7, IRAK4, IRAK1, FADD, STAT1, TRAF6, CASP8, IRF3, IRF1, IRF7, IL1B

Caption: Action mechanism diagram of MXSG. (A) SARS-CoV-2 entry, replication, and PI3K/AKT signaling pathway infected with SARS-CoV-2. The green arrows indicated downregulated genes, and the red arrows indicated upregulated genes with MXSG or its ingredients intervention. The yellow arrows indicated MXSG regulates the intrusion and replication of viruses. The blue arrows indicated MXSG might play antiviral effect in regulating the interaction between PI3K/AKT and virus invasion and replication. (B) Toll-like receptors signaling pathway infected with the severe/mild SARS-CoV-2. The green box indicated downregulated genes with MXSG or its ingredient intervention.
Paper: Deciphering the Pharmacological Mechanisms of Ma Xing Shi Gan Decoction against COVID-19 through Integrating Network Pharmacology and Experimental Exploration. Qianqian Li, et al. Front Pharmacol. 2020;11:581691. PMC7725906, F6
Pathway figure: Action mechanism diagram of MXSG
